Organism: Mus musculus
Source: PhosphoSitePlus regulatory sites

Modified sites with a known effect (1):
- T107 phosphorylation: ELTHNWGtEDDETQS | domain Glyoxalase | function: protein stabilization; ubiquitination; enzymatic activity, induced | note: inhibits ubiquitination | PMID 32966793

Protein: Glo1 (glyoxalase 1)
Protein type: Carbohydrate Metabolism - pyruvate; EC 4.4.1.5; Lyase
UniProt: Q9CPU0
